Data on one enzyme class from the literature (BRENDA)

Natural substrates and products:
- ATP + H2O + L-arabinose-[arabinose-binding protein MSMEG_1712][side 1] -> ADP + phosphate + L-arabinose[side 2] + [arabinose-binding protein MSMEG_1712][side 1]; Mycolicibacterium smegmatis, Mycolicibacterium smegmatis mc2155 [Li 2019]
- ATP + H2O + L-arabinose-[arabinose-binding protein][side 1] -> ADP + phosphate + L-arabinose[side 2] + [arabinose-binding protein][side 1]; Agrobacterium tumefaciens, Escherichia coli [Zhao 2011, Scripture 1987b]

Substrates and products:
- the ABC transporter has a wide range of substrates, including L-arabinose, D-fucose, D-galactose, D-glucose, and D-xylose; Agrobacterium tumefaciens [Zhao 2011]
- ATP + H2O + L-arabinose/out -> ADP + phosphate + L-arabinose/in (L-arabinose); Escherichia coli [Scripture 1987a]

Expression:
- up-regulated (the expression of GguA is up-regulated in the presence of L-arabinose, D-fucose, and D-galactose); Agrobacterium tumefaciens [Zhao 2011]

Post-translational modification:
- proteolytic modification (the L-arabinose binding protein encoded by araF contains a signal peptide that is cleaved upon formation of the mature protein); Escherichia coli [Scripture 1987a]

Subunits:
- the high-affinity L-arabinose transport operon: araF encodes a 35512 Da L-arabinose-binding protein, the araG gene encodes a 54947 Da protein and the araH gene encodes a 34309 Da protein; Escherichia coli [Scripture 1987a]
- x * 33200 + x * 54947 + x * 34309, subunits araF, araG and araH, calculated from amino acid sequence; Escherichia coli [Scripture 1987b]

Enzyme: EC 7.5.2.12: ABC-type L-arabinose transporter.
Protein:
- Escherichia coli, Mycolicibacterium smegmatis, Mycolicibacterium smegmatis mc2155, Agrobacterium tumefaciens [Scripture 1987a, Li 2019, Zhao 2011, Scripture 1987b]
Names used:
- arabinose transporter; Mycolicibacterium smegmatis [Li 2019]
- araFGH; Escherichia coli [Scripture 1987b]
- gguAB; Agrobacterium tumefaciens [Zhao 2011]
- L-arabinofuranose ABC transporter; Mycolicibacterium smegmatis [Li 2019]
- mmsAB; Agrobacterium tumefaciens [Zhao 2011]
- msmeg_1708-1712; Mycolicibacterium smegmatis [Li 2019]

References:
[Scripture 1987a] Scripture, J.B.; Voelker, C.; Miller, S.; OæDonnell, R.T.; Polgar, L.; rade, J.; Horazdovsky, B.F.; Hogg, R.W. High-affinity L-arabinose transport operon. Nucleotide sequence and analysis of gene products (1987), J. Mol. Biol., 197, 37-46.
[Li 2019] Li, M.; Mueller, C.; Froehlich, K.; Gorka, O.; Zhang, L.; Gross, O.; Schilling, O.; Einsle, O.; Jessen-Trefzer, C. Detection and characterization of a mycobacterial L-arabinofuranose ABC transporter identified with a rapid lipoproteomics protocol (2019), Cell Chem. Biol., 26, 852-862.e6 .
[Zhao 2011] Zhao, J.; Binns, A.N. Characterization of the mmsAB-araD1 (gguABC) genes of Agrobacterium tumefaciens (2011), J. Bacteriol., 193, 6586-6596 .
[Scripture 1987b] Scripture, J.; Voelker, C.; Miller, S.; O'Donnell, R.; Polgar, L.; Rade, J.; Horazdovsky, B.; Hogg, R. High-affinity L-arabinose transport operon. Nucleotide sequence and analysis of gene products (1987), J. Mol. Biol., 197, 37-46 .